Polycomb repressive complex 1, RING2-PCGF4-CBX6-PHC1 variant
Organism: Homo sapiens
Complex Portal accession: CPX-7548
Also called: Canonical PRC1 complex; cPRC1.4 complex; RING1B-BMI1-CBX6-PHC1 complex

E3 ubiquitin-protein ligase that acts as a transcriptional repressor by mediating the monoubiquitination of Lys-119 of histone H2A, compacting chromatin, stalling RNA polymerase II and transcriptionally silencing genes. CBX6 is critical for development, balancing embyronic stem cell pluripotency and differentiation, and is recruited to chromatin independently of H3K27me3.

Properties: The RNF2 and PCGF components associate through extensive contacts between partially hydrophilic surfaces of their RING fingers, forming a heterodimeric RING ubiquitin ligase. The Ub-like motif in RNF2 binds the CBX protein. Ub-like motifs of PCGF2/4 proteins bind PHC family members. PRC1 aggregates may form in a cooperativity-driven, hierarchical manner, for example through heterodimerization of RNF2-RING2. MBT domain (IPR004092) proteins are often found associated with these complexes.

Gene Ontology: chromatin (GO:0000785); heterochromatin formation (GO:0031507); PRC1 complex (GO:0035102); histone ubiquitin ligase activity (H2A-K119 specific) (GO:0140862); negative regulation of DNA-templated transcription (GO:0045892)

Components:
1. CBX6 (Chromobox protein homolog 6, UniProt O95503)
2. BMI1 (Polycomb complex protein BMI-1, UniProt P35226)
3. PHC1 (Polyhomeotic-like protein 1, UniProt P78364)
4. RNF2 (E3 ubiquitin-protein ligase RING2, UniProt Q99496)

EC: 2.3.2.27
PDB structures: 2H0D, 7ND1
Evidence: biological system reconstruction evidence based on inference from background scientific knowledge used in manual assertion (ECO:0005547)
References: PMID 29089522, PMID 33202645, PMID 26711500, PMID 28087428, PMID 34009336, PMID 34680880